Organism: Bartonella quintana str. Toulouse
Source: RegPrecise 3
Regulator type: Transcription factor
Regulation mode: repressor
Size: 4 genes in 1 operons
Method: comparative genomics reconstruction; positions are relative to the first gene's start codon

Regulated operons:
- nrdH-nrdI-nrdE-nrdF. Site: ATACTATATATAGTAT at -523 (score 5.4). Genes: nrdH (BQ01800): Glutaredoxin-like protein NrdH, required for reduction of Ribonucleotide reductase class Ib; nrdI (BQ01810): Ribonucleotide reductase stimulatory protein NrdI; nrdE (BQ01820): Ribonucleotide reductase of class Ib (aerobic), alpha subunit (EC 1.17.4.1); nrdF (BQ01830): Ribonucleotide reductase of class Ib (aerobic), beta subunit (EC 1.17.4.1).

Regulon: NrdR regulon
Biological process: Deoxyribonucleotide biosynthesis
Effector: Deoxyribonucleotides
Regulator family: NrdR
Regulator locus tag: BQ05400
Regulog: NrdR - Rhizobiales
